Caption: A: GLP-2 stimulation of the Gs-Coupled Receptor induced cell proliferation. The proposed GLP-2 /GLP-2R signaling pathway as characterized in cells that were transfected with the GLP-2R. See section on GLP-2 receptor-activity for description (pages 11-12); B: GLP-2 stimulation of the Gαi-Coupled Receptor induced cell proliferation. Possible trafficking pathways triggered by GLP-2 in cells that tested negative for the characterized GLP-2R. Potentially, GLP-2 induces divergent signaling pathways which results in an increase in the rate of cell proliferation. See section on GLP-2 receptor-activity for description (pages 11-12).
Paper: Gut hormones, and short bowel syndrome: The enigmatic role of glucagon-like peptide-2 in the regulation of intestinal adaptation. GR Martin, et al. World J Gastroenterol. 2006 Jul 14;12(26):4117-4129. PMC4087358, F3
Pathway figure: GLP-2 stimulation of the Gs-Coupled Receptor induced cell proliferation
